Organism: Homo sapiens
Source: DIANA-TarBase

Experimentally supported targets (12):
PIWIL1, HNRNPH1, ALDH6A1, BAX, CFL2, INPP5A, RAF1, CNOT9, POU2AF1, CANX, DDX5, KLF8

microRNA: hsa-miR-2116-3p
